EC 2.4.1.217: mannosyl-3-phosphoglycerate synthase (BRENDA) (part 2 of 2)
Reaction: GDP-mannose + 3-phospho-D-glycerate = GDP + 2-(alpha-D-mannosyl)-3-phosphoglycerate

Names used:
- mannosyl-3-phosphoglycerate phosphatase; Pyrococcus horikoshii [Costa 2006]
- mannosyl-3-phosphoglycerate synthase; Rubrobacter xylanophilus, Thermus thermophilus, Thermus thermophilus HB27 [Sa-Moura 2008, Alarico 2007, Goncalves 2009, Goncalves 2010, Empadinhas 2011]
- mannosyl-3-phosphoglycerate synthase/phosphatase; Rubrobacter xylanophilus [Empadinhas 2011]
- mannosylglycerate synthase; Dehalococcoides mccartyi [Empadinhas 2004]
- MGSD; Dehalococcoides mccartyi [Empadinhas 2004]
- MPGP; Pyrococcus horikoshii [Costa 2006]
- MPGS; Thermus thermophilus, Rhodothermus marinus, Palaeococcus ferrophilus, Thermococcus litoralis, Rubrobacter xylanophilus, Pyrococcus horikoshii [Empadinhas 2003a, Borges 2004, Neves 2005, Sa-Moura 2008, Alarico 2007, Goncalves 2009, Borges 2014, Empadinhas 2003b]
- MPGS (GT81 family); Rubrobacter xylanophilus [Empadinhas 2011]
- MPGS (glycosyltransferase from the GT55 family); Thermus thermophilus HB27 [Goncalves 2010]
- MPGS (mannosyl-3-phosphoglycerate synthase domain of the bifunctional enzyme); Dehalococcoides mccartyi [Empadinhas 2004]
- MPGS/GPGS; Rubrobacter xylanophilus [Borges 2014]
- MpgS/P; Rubrobacter xylanophilus [Empadinhas 2011]

References:
[Empadinhas 2003a] Empadinhas, N.; Albuquerque, L.; Henne, A.; Santos, H.; da Costa, M.S. The bacterium Thermus thermophilus, like hyperthermophilic archaea, uses a two-step pathway for the synthesis of mannosylglycerate (2003), Appl. Environ. Microbiol., 69, 3272-3279.
[Empadinhas 2004] Empadinhas, N.; Albuquerque, L.; Costa, J.; Zinder, S.H.; Santos, M.A.; Santos, H.; da Costa, M.S. A gene from the mesophilic bacterium Dehalococcoides ethenogenes encodes a novel mannosylglycerate synthase (2004), J. Bacteriol., 186, 4075-4084.
[Borges 2004] Borges, N.; Marugg, J.D.; Empadinhas, N.; da Costa, M.S.; Santos, H. Specialized roles of the two pathways for the synthesis of mannosylglycerate in osmoadaptation and thermoadaptation of Rhodothermus marinus (2004), J. Biol. Chem., 279, 9892-9898.
[Neves 2005] Neves, C.; da Costa, M.S.; Santos, H. Compatible solutes of the hyperthermophile Palaeococcus ferrophilus: osmoadaptation and thermoadaptation in the order Thermococcales (2005), Appl. Environ. Microbiol., 71, 8091-8098.
[Sa-Moura 2008] Sa-Moura, B.; Albuquerque, L.; Empadinhas, N.; da Costa, M.S.; Pereira, P.J.; Macedo-Ribeiro, S. Crystallization and preliminary crystallographic analysis of mannosyl-3-phosphoglycerate synthase from Rubrobacter xylanophilus (2008), Acta Crystallogr. Sect. F, 64, 760-763.
[Alarico 2007] Alarico, S.; Empadinhas, N.; Mingote, A.; Simoes, C.; Santos, M.S.; da Costa, M.S. Mannosylglycerate is essential for osmotic adjustment in Thermus thermophilus strains HB27 and RQ-1 (2007), Extremophiles, 11, 833-840.
[Goncalves 2009] Goncalves, S.; Borges, N.; Santos, H.; Matias, P.M. Crystallization and preliminary X-ray analysis of mannosyl-3-phosphoglycerate synthase from Thermus thermophilus HB27 (2009), Acta Crystallogr. Sect. F, 65, 1014-1017.
[Goncalves 2010] Goncalves, S.; Borges, N.; Esteves, A.M.; Victor, B.L.; Soares, C.M.; Santos, H.; Matias, P.M. Structural analysis of Thermus thermophilus HB27 mannosyl-3-phosphoglycerate synthase provides evidence for a second catalytic metal ion and new insight into the retaining mechanism of glycosyltransferases (2010), J. Biol. Chem., 285, 17857-17868.
[Empadinhas 2011] Empadinhas, N.; Pereira, P.J.; Albuquerque, L.; Costa, J.; Sá-Moura, B.; Marques, A.T.; Macedo-Ribeiro, S.; da Costa, M.S. Functional and structural characterization of a novel mannosyl-3-phosphoglycerate synthase from Rubrobacter xylanophilus reveals its dual substrate specificity (2011), Mol. Microbiol., 79, 76-93.
[Borges 2014] Borges, N.; Jorge, C.D.; Goncalves, L.G.; Goncalves, S.; Matias, P.M.; Santos, H. Mannosylglycerate: structural analysis of biosynthesis and evolutionary history (2014), Extremophiles, 18, 835-852.
[Costa 2006] Costa, J.; Empadinhas, N.; Goncalves, L.; Lamosa, P.; Santos, H.; Da Costa, M. Characterization of the biosynthetic pathway of glucosylglycerate in the archaeon Methanococcoides burtonii (2006), J. Bacteriol., 188, 1022-1030 .
[Empadinhas 2003b] Empadinhas, N.; Albuquerque, L.; Henne, A.; Santos, H.; Da Costa, M. The bacterium Thermus thermophilus, like hyperthermophilic archaea, uses a two-step pathway for the synthesis of mannosylglycerate (2003), Appl. Environ. Microbiol., 69, 3272-3279 .